S-adenosyl-L-methionine salvage I

Organism: Escherichia coli K-12 MG1655
Source: EcoCyc 27.1

Identifier: PWY-6151
Synonyms: SAM cycle; activated methyl cycle; AMC; S-adenosyl-L-methionine cycle I
Pathway class: S-adenosyl-L-methionine Biosynthesis
Linked pathways: autoinducer 2 -> autoinducer AI-2 biosynthesis I
Evidence: experimental

Summary:
Background

About 20% of the L-methionine pool is used as a building block of proteins. The rest is converted to S-adenosyl-L-methionine (SAM), the major methyl donor in the cell. When SAM donates its methyl group, it is converted to S-adenosyl-L-homocysteine (SAH). This molecule can be recycled back to SAM.

There are two main variants of this pathway, one found mostly in prokaryotes, while the other is found predominantly, but not exclusively, in eukaryotes. The main difference between the variants is the processing of SAH, the immediate product of methylation reactions.

About this pathway

In this pathway, SAH is first hydrolyzed to S-ribosyl-L-homocysteine by 5'-methylthioadenosine/S-adenosylhomocysteine nucleosidase, followed by conversion to L-homocysteine by S-ribosylhomocysteine lyase. The pathway continues with the methylation of L-homocysteine to L-methionine using a methyl group from a methylated folate. E. coli has both a cobalamin-dependent methionine synthase and a cobalamin-independent homocysteine transmethylase enzyme that can catalyze this reaction. 

Finally, the pathway is completed with the regeneration of SAM by methionine adenosyltransferase.

The metabolites of this pathway have been quantitatively profiled as a function of growth in wild-type and mtn or luxS mutant E. coli [PMID 20417170].

Reaction steps:
1. S-adenosyl-L-homocysteine + H2O => S-ribosyl-L-homocysteine + adenine (EC 3.2.2.9; ADENOSYLHOMOCYSTEINE-NUCLEOSIDASE-RXN)
   enzyme: S-adenosylhomocysteine nucleosidase, encoded by mtn (b0159); inhibited by formycin A, S-tubercidinylhomocysteine, carmofur (allosteric), S-formycinylhomocysteine, 5'-chloroformycin, 5'-ethylthioadenosine (competitive), 5'-n-propylthioadenosine (competitive), 5'-methylthiotubercidin, 5'-methylthioformycin; Km S-adenosyl-L-homocysteine 4.3 µM; evidence: experimental, PMID 9524204, 16101288, 20961145. Note: Purification of the enzyme reported in [PMID 3911944, 9746359] was from E. coli B.
2. S-ribosyl-L-homocysteine => L-homocysteine + autoinducer 2 (EC 4.4.1.21; RIBOSYLHOMOCYSTEINASE-RXN)
   enzyme: S-ribosylhomocysteine lyase, encoded by luxS (b2687); Km S-ribosyl-L-homocysteine 17 µM, S-ribosyl-L-homocysteine 16 µM; kcat S-ribosyl-L-homocysteine 0.38 /s; evidence: experimental, PMID 11932438, 11489131, 17014073. Note: Partial purification of the enzyme was first reported from E. coli W by [PMID 4867478].
3. N5-methyl--tetrahydropteroyl tri-L-glutamate + L-homocysteine => L-methionine + tetrahydropteroyl tri-L-glutamate (EC 2.1.1.14; HOMOCYSMET-RXN)
   enzyme: cobalamin-independent homocysteine transmethylase, encoded by metE (b3829); cofactors: Zn2+; inhibited by 5-methyl-tetrahydropteroyl-α-glutamylglutamate, pteroyl-γ-glutamyl-γ-glutamylglutamate (competitive), tetrahydropteroyl-α-glutamylglutamate (competitive), EDTA; evidence: experimental, PMID 4904482. Note: Enzyme activity required the presence of inorganic phosphate in the reaction mixture and was stimulated by the divalent cations Mg2+ or Mn2+. Ca2+ was less effective and Ba2+ Co2+ Fe2+ and Zn2+ were not effective. Enzyme activity was nonspecifically inhibited by high ionic strength. Monoglutamate and diglutamate folate derivatives could not replace the triglutamate folate derivative as a methyl donor. Cysteine, β-mercaptoethanol, or dithiothreitol could not replace homocysteine as a methyl acceptor [PMID 4904482, 5319972].
4. ATP + L-methionine + H2O => S-adenosyl-L-methionine + phosphate + diphosphate (EC 2.5.1.6; S-ADENMETSYN-RXN)
   enzyme: methionine adenosyltransferase, encoded by metK (b2942); cofactors: K+, Mg2+; inhibited by S-carbamylcysteine (competitive), diimidotriphosphate (competitive), PPPi (competitive), L-norleucine, AMPPNP (competitive), diphosphate (noncompetitive), UO2+, S-adenosyl-L-methionine (competitive), phosphate (noncompetitive); Km ATP 73 µM, ATP 83 µM, L-methionine 92 µM, L-methionine 110 µM, L-methionine 80 µM, ATP 100 µM; kcat L-methionine 1.5 /s, S-adenosyl-L-methionine 0.000417 /s; evidence: experimental, PMID 4577753, 6251075, 6257692, 2115868, 10757994, 12135357, 10660564, 10551856

Genes (5): mtn, luxS, metE, metK, metH
